MZT mRNA stability
Organism: Danio rerio
Type: Gene Ontology causal activity model

Activities:
1. mRNA 3'-UTR AU-rich region binding, enabled by khsrp [PMID 31227602]

2. mRNA 3'-UTR binding, enabled by rbm4.2 [PMID 31227602]

3. mRNA 3'-UTR binding, enabled by org [PMID 31227602]

4. mRNA 3'-UTR binding, enabled by khdrbs1b [PMID 31227602]

5. mRNA 3'-UTR binding, enabled by celf1 [PMID 31227602]

6. mRNA 3'-UTR binding, enabled by ythdf1 [PMID 31227602]

7. mRNA 3'-UTR binding, enabled by g3bp1 [PMID 31227602]

8. mRNA 3'-UTR binding, enabled by cnbpa [PMID 31227602]

9. mRNA 3'-UTR binding, enabled by hnrnpa1a [PMID 31227602]

10. mRNA 3'-UTR binding, enabled by khdrbs1a [PMID 31227602]

11. mRNA 3'-UTR binding, enabled by tia1 [PMID 31227602]

12. mRNA 3'-UTR binding, enabled by hnrnpd [PMID 31227602]

13. mRNA 3'-UTR binding, enabled by srsf4 [PMID 31227602]

14. mRNA 3'-UTR binding, enabled by ddx5 [PMID 31227602]

15. mRNA 3'-UTR binding, enabled by hnrnpca [PMID 31227602]

16. mRNA 3'-UTR binding, enabled by elavl1b [PMID 31227602]

17. mRNA 3'-UTR binding, enabled by pcbp2 [PMID 31227602]

18. mRNA 3'-UTR binding, enabled by hnrnpa0a [PMID 31227602]

19. mRNA 3'-UTR binding, enabled by fubp1 [PMID 31227602]

Gene products: celf1, cnbpa, ddx5, elavl1b, fubp1, g3bp1, hnrnpa0a, hnrnpa1a, hnrnpca, hnrnpd, khdrbs1a, khdrbs1b, khsrp, org, pcbp2, rbm4.2, srsf4, tia1, ythdf1